pelargonidin diglucoside biosynthesis (acyl-glucose dependent)

Organisms with evidence: Agapanthus africanus, Delphinium grandiflorum, Dianthus caryophyllus
Source: PlantCyc 17.0

Identifier: PWY-7259
Pathway class: Glycosylation; Anthocyanin Biosynthesis
Expected taxonomic range: Magnoliopsida
References: PMID 11511673, 11140528, 18343601, 15907963, 10724183, 20971893, 22048706, 22673029

Summary:
Anthocyanin biosynthesis is a crucial biochemical process involved in the flower development of many angiosperms. Flavonoid pigments provide the means to attract pollinators through bright colors and/or certain color patterns [PMID 11511673]. Research over the last decades on anthocyanin biosynthesis has led to the discovery of many genes involved in the pathway. Advanced gene technologies enabled molecular breeding of flower colors in many commercially valuable ornamental species such as carnation resulting in novel and intriguing colors and hues. Anthocyanins are most often decorated with glucose or other sugar moieties at the 3-position (A-ring) and the 5- and 7-position of the C-ring. Among the most prominent anthocyanins in Dianthus caryophyllus (carnation) are cyclic 3,5-malyl anthocyanins (-O-4,6, -O-4,6) [PMID 11140528]. However, the 5-O-glucosylation had not yet been elucidated. Likewise in Delphinium the main anthocyanin, i.e. cyanodelphin, a tetra p-hydroxybenzoated anthocyanin is glucosylated at both 3 and 7 position but the 7-O-glucosylation remained unresolved as well. The monocotyledone Agapanthus africanus, a popular ornamental plant because of the blue and white flower colors which also is frequently used as a traditional medicine in South Africa has become the object of major studies regarding relevant pharmacological properties [PMID 18343601, 15907963]. The two main anthocyanins are 3,7-glucosylated delphinidin coumaroyl glucoside linked to a variety of kaempferol glycosides [PMID 10724183]. Despite the taxonomic distance between the species mentioned above, i.e. the dicotyledones carnation (Caryophyllacea) and delphinium (Ranunculaceae) and the monocotyledone Agapanthus (Amaryllidaceae) all species have glucosyltransferases that realize either the 5-O- or 7-O-glucosylation. Instead of the usual sugar donor UDP-α-D-glucose the glucosyltransferases utilize acyl-glucoses such as the benzoyl-glucose derivatives 1-O-vanilloyl-β-D-glucose, 1-O-4-hydroxybenzoyl-β-D-glucose and 1-O-feruloyl-β-D-glucose and the hydroxycinnamoyl-glucose derivatives 1-O-feruloyl-β-D-glucose and 1-O-sinapoyl-β-D-glucose as glucose donors [PMID 20971893, 22048706, 22673029]. The acyl-glucose dependent glucosyltransferases (AAGTs) belong in the glycosyl hydroxylase (GH) 1 family and show significant amino acid sequence identities across the taxonomic range indicating that the AAGTs evolved before the divergence of monocots and dicots. The AAGTs very position specifically (either A5 - AA5GT or A7 - AA7GT) glucosylate anthocyanidin 3-O-glucosides such as cyanidin-3-O-β-D-glucoside (see cyanidin diglucoside biosynthesis (acyl-glucose dependent)), pelargonidin-3-O-β-D-glucoside (this pathway) and delphinidin-3-O-β-D-glucoside (see delphinidin diglucoside biosynthesis (acyl-glucose dependent)). According to the structural properties, the AAGTs belong to the glycosyl hydroxylases, however their β-glucosidase activity is only 4 - 6% of the corresponding glucosyltransferase activity emphasizing a novel enzymatic property probably developed over the course of evolution of their host species [PMID 20971893, 22048706, 22673029]. Various genes in Arabidopsis thaliana have also been identified as candidates for acyl-dependent anthocyanin 5 and 7 glucosyltransferases but their molecular function remains to be shown experimentally.

Steps:
1. pelargonidin-3-O-β-D-glucoside + 1-O-feruloyl-β-D-glucose => pelargonidin 3,7-di-O-β-D-glucoside + ferulate + H+ (EC 2.4.1.300; RXN-14447)
   enzyme: pelargonidin 3-O-glucoside 7-O-glucosyltransferase (acyl-glucose dependent) [Agapanthus africanus], encoded by AA7GT; evidence: PMID 22673029. Note: Using degenerated primers based on peptide sequences from the purified Dianthus caryophyllus anthocyanidin 3-O-glucoside 5-O-glucosyltransferase (acyl-glucose dependent) the cDNA for an anthocyanin 7-O-glucosyltransferase was obtained from petals of Agapanthus africanus (lily of the Nile) and recombinant expressed in Escherichia coli. The Agapanthus AA7GT showed a high amino acid sequence similarity (58%) with the anthocyanidin 3-O-glucoside 7-O-glucosyltransferase (acyl-glucose dependent) isolated from Delphinium grandiflorum. The unpurified recombinant anthocyanin 7-O-glucosyltransferase (AA7GT) was shown to glucosylate anthocyanidin 3-O-glucoside such as cyanidin-3-O-β-D-glucoside, pelargonidin-3-O-β-D-glucoside and delphinidin-3-O-β-D-glucoside forming the corresponding cyanidin 3,7-di-O-β-D-glucoside, pelargonidin 3,7-di-O-β-D-glucoside and delphinidin 3,7-di O-β-D-glucoside. However, the enzyme cannot use anthocyanidin 3,5-diglucoside indicating the high specificity for anthocyanidin 3-O-monoglucoside and the 7-O-position of the A-ring. The enzyme was able to utilize various acyl-glucose molecules, including benzoyl-glucose derivatives such as 1-O-vanilloyl-β-D-glucose, 1-O-4-hydroxybenzoyl-β-D-glucose and 1-O-feruloyl-β-D-glucose as glucose donors. This is the first acyl-glucose dependent anthocyanidin 3-O-glucoside 7-O-glucosyltransferase described in a monocotyledonous plant. The anthocyanin 7-O-glucosyltransferase (AA7GT) specifically transfers glucose to the 7-position of the A-ring and to no other position of the anthocyanidins. The structural composition, i.e. conserved motifs and nucleophilic glutamic acid residues of the enzyme characterizes it as a GH1 (glycoside hydrolase) enzyme. However, the in vitro activity of AA7GT is the transfer of a glucose from an acyl-glucose donor to the 7-O-position of an anthocyanidin 3-O-glucoside. During flower development AA7GT is highly expressed in petals however later than other genes involved in anthocyanin biosynthesis. There was no expression been found in stems and peduncles of Agapanthus. The AA7GT is probably localized in the vacuole as indicated by the putative vacuole transit peptide sequence found in the protein. The high structural and functional similarity with the dicotyledonous AA7GT of Delphinium grandiflorum indicates that the acyl-glucose dependent anthocyanidin 3-O-glucosyltransferases of the GH (glycosyl hydrolase) 1 group may have been evolved before the divergence of monocots and dicots.
2. pelargonidin-3-O-β-D-glucoside + 1-O-vanilloyl-β-D-glucose => pelargonidin 3,7-di-O-β-D-glucoside + vanillate + H+ (EC 2.4.1.300; RXN-14440)
   enzyme: pelargonidin 3-O-glucoside 7-O-glucosyltransferase (acyl-glucose dependent) [Delphinium grandiflorum], encoded by AA7GT; evidence: PMID 20971893. Note: The 7-O-glucosylation of anthocyanins has been described in petals of delphinium (Delphinium grandiflorum), Cineraria, Himalayan blue poppy (Meconopsis grandis), and anemone (Anemone coronaria) flowers The activity of an anthocyanin 5-O-glucosyltransferase has been identified, purified and characterized from petals of Dianthus caryophyllus (carnation). Using degenerated primers based on peptide sequences from the purified anthocyanin 5-O-glucosyltransferase (AA5GT) the cDNA for an anthocyanin 7-O-glucosyltransferase was obtained from petals of Delphinium grandiflorum and recombinant expressed in Escherichia coli. The recombinant anthocyanin 7-O-glucosyltransferase (BGLUL) was shown to glucosylate anthocyanidin 3-O-glucoside such as cyanidin-3-O-β-D-glucoside, pelargonidin-3-O-β-D-glucoside and delphinidin-3-O-β-D-glucoside into cyanidin 3,7-di-O-β-D-glucoside, pelargonidin 3,7-di-O-β-D-glucoside and delphinidin 3,7-di O-β-D-glucoside, respectively. The enzyme was able to utilize various acyl-glucose molecules, including benzoyl-glucose derivatives such as 1-O-vanilloyl-β-D-glucose and 1-O-4-hydroxybenzoyl-β-D-glucose as glucose donors. Interestingly, the anthocyanin 7-O-glucosyltransferase (BGLUL) specifically transfers glucose to the 7-position of the A-ring and to no other position of the anthocyanidins. The structural composition, i.e. conserved motifs and nucleophilic glutamic acid residues of the enzyme characterizes it as a GH1 (glycoside hydrolase) enzyme. However, the in vitro activity of BGLUL is clearly the transfer of a glucose from an acyl-glucose to the 7-O-position of an anthocyanidin 3-O-glucoside. Although the enzyme acts as β-glucosidase only on acyl-glucoses and cyanidin 3,7-di-O-β-D-glucoside yielding cyanidin-3-O-β-D-glucoside its relative activity in comparison to the glucosyltransferase activity is considerably lower (4%). It is proposed that the unusual properties of the enzyme have been arisen as an evolutionary adaption to the host plant. The BGLUL is probably localized in the vacuole as indicated by the putative vacuole transit peptide sequence found in the protein and also according to the appearance of the green fluorescent protein (GFP)-BGLUL fusion construct in vacuoles of onion cells.
3. pelargonidin-3-O-β-D-glucoside + 1-O-vanilloyl-β-D-glucose => pelargonin + vanillate + H+ (EC 2.4.1.299; RXN-14439)
   enzyme: pelargonidin 3-O-glucoside 5-O-glucosyltransferase (acyl-glucose dependent) [Dianthus caryophyllus], encoded by AA5GT; evidence: PMID 20971893, 22048706. Note: The activity of an anthocyanin 5-O-glucosyltransferase has been identified, purified and characterized from petals of Dianthus caryophyllus (carnation). Using degenerated primers based on peptide sequences from the purified anthocyanin 5-O-glucosyltransferase (AA5GT) the cDNA was obtained and recombinant expressed in Escherichia coli. The recombinant anthocyanin 5-O-glucosyltransferase (BGLUL) was shown to glucosylate anthocyanidin 3-O-glucoside such as cyanidin-3-O-β-D-glucoside, pelargonidin-3-O-β-D-glucoside and delphinidin-3-O-β-D-glucoside into cyanidin 3,5-di-O-β-D-glucoside, pelargonidin-3,5-di-O-β-D-glucoside and delphinidin 3,5-di-O-β-D-glucoside, respectively. The enzyme was able to utilize various acyl-glucose molecules, including benzoyl-glucose derivatives such as 1-O-vanilloyl-β-D-glucose and the hydroxycinnamoyl-glucose derivatives 1-O-feruloyl-β-D-glucose and 1-O-sinapoyl-β-D-glucose as glucose donors. The function as anthocyanin 5-O-glucosyltransferase has also been proven through introducing BGLUL via microprojectile bombardment into the petals of a mutant carnation unable to synthesize 5-O-anthocyanidins. After the BGLUL transfer the mutant carnation showed bright fluorescence which is the exclusive property only 5-O-anthocyanidins possess indicating the successful glucosylation at the 5-position. Interestingly, the anthocyanin 5-O-glucosyltransferase (BGLUL) specifically transfers glucose to the 5-position of the A-ring and to no other position of the anthocyanidins. The structural composition, i.e. conserved motifs and nucleophilic glutamic acid residues of the enzyme characterizes it as a GH1 (glycoside hydrolase) enzyme. However, the in vitro activity of BGLUL is clearly the transfer of a glucose from an acyl-glucose to the 5-O-position of an anthocyanidin 3-O-glucoside glucoside. The structure of the gene has been investigated in more detail showing that it consists of 12 exons and 11 introns. Although the enzyme acts as β-glucosidase only on acyl-glucose and cyanidin 3,5-di-O-β-D-glucoside yielding cyanidin-3-O-β-D-glucoside its relative activity in comparison to the glucosyltransferase activity is considerably lower (6%). It is proposed that the unusual properties of the enzyme have been arisen as an evolutionary adaption to the host plant. The BGLUL is probably localized in the vacuole as indicated by the putative vacuole transit peptide sequence found in the protein and also according to the appearance of the green fluorescent protein (GFP)-GULUL fusion construct in vacuoles of onion cells.
   enzyme: pelargonidin 3-O-glucoside 5-O-glucosyltransferase (acyl-glucose dependent) [Dianthus caryophyllus], gene not recorded (protein anthocyanidin 3-O-glucoside 5-O-glucosyltransferase); evidence: PMID 20971893. Note: The activity of an anthocyanin 5-O-glucosyltransferase has been identified, purified and characterized from petals of Dianthus caryophyllus (carnation). The purified anthocyanin 5-O-glucosyltransferase (AA5GT) was shown to glucosylate anthocyanidin 3-O-glucoside such as cyanidin-3-O-β-D-glucoside, pelargonidin-3-O-β-D-glucoside and delphinidin-3-O-β-D-glucoside into cyanidin 3,5-di-O-β-D-glucoside, pelargonidin-3,5-di-O-β-D-glucoside and delphinidin 3,5-di-O-β-D-glucoside, respectively. The enzyme was able to utilize various acyl-glucose molecules, including benzoyl-glucose derivatives such as 1-O-vanilloyl-β-D-glucose and the hydroxycinnamoyl-glucose derivatives 1-O-feruloyl-β-D-glucose and 1-O-sinapoyl-β-D-glucose as glucose donors.

Genes (2): AA7GT, AA5GT
